Pathway: malonyl-CoA biosynthesis
Organism: Cuscuta gronovii (Common dodder) (Epithymum gronovii)

Class: Lipid metabolism

Sub-pathway: malonyl-CoA from acetyl-CoA
Step 1 of 1: Acetyl-coenzyme A carboxylase carboxyl transferase subunit beta, gene accD, UniProt A7M907, EC 2.1.3.15
  N(6)-carboxybiotinyl-L-lysyl-[protein] + acetyl-CoA = N(6)-biotinyl-L-lysyl-[protein] + malonyl-CoA [RHEA:54728]
  Cofactors: Zn(2+)
  Location: Plastid
  Function: Component of the acetyl coenzyme A carboxylase (ACC) complex. Biotin carboxylase (BC) catalyzes the carboxylation of biotin on its carrier protein (BCCP) and then the CO(2) group is transferred by the transcarboxylase to acetyl-CoA to form malonyl-CoA.
  Evidence for the pathway: by sequence model
